(2E,15Z,18Z,21Z,24Z,27Z)-triacontahexaenoyl-CoA (cpd40736) in ModelSEED biochemistry

formula C51H78N7O17P3S, charge -4; SMILES CC/C=C\C/C=C\C/C=C\C/C=C\C/C=C\CCCCCCCCCCC/C=C/C(=O)SCCNC(=O)CCNC(=O)[C@H](O)C(C)(C)COP(=O)([O-])OP(=O)([O-])OC[C@H]1O[C@@H](n2cnc3c(N)ncnc32)[C@H](O)[C@@H]1OP(=O)([O-])[O-]; InChIKey LMOWYHIJZNHOAB-MYOGIKSTSA-J

Synonyms: (2E,15Z,18Z,21Z,24Z,27Z)-triacontahexaenoyl-coenzyme A(4-); 2trans,15cis,18cis,21cis,24cis,27cis-triacontahexaenoyl-CoA(4-); 3'-phosphonatoadenosine 5'-{3-[(3R)-3-hydroxy-4-({3-[(2-{[(2E,15Z,18Z,21Z,24Z,27Z)-triaconta-2,15,18,21,24,27-hexaenoyl]sulfanyl}ethyl)amino]-3-oxopropyl}amino)-2,2-dimethyl-4-oxobutyl] diphosphate}

ChEBI 76471

Formed in:
- (3R)-hydroxy-(15Z,18Z,21Z,24Z,27Z)-triacontapentaenoyl-CoA <=> H2O + (2E,15Z,18Z,21Z,24Z,27Z)-triacontahexaenoyl-CoA (rxn50998)
Consumed in:
- NADPH + H+ + (2E,15Z,18Z,21Z,24Z,27Z)-triacontahexaenoyl-CoA => NADP + (15Z,18Z,21Z,24Z,27Z)-triacontapentaenoyl-CoA (rxn50999)